Curated chemical-gene interactions, Comparative Toxicogenomics Database
Organism: Larus argentatus

The compound results in decreased expression of protein:
- CDH2 (PMID 10814846)

The compound results in increased expression of protein modified form:
- NCAM1 (PMID 10814846)

Compound: lead acetate (MeSH C008261)
